Equol
Rattus norvegicus, Comparative Toxicogenomics Database, MeSH D060754

Equol binds to protein:
- Afp (PMID 23013281)
- Ar (PMID 14565775)

Equol results in decreased expression of mRNA:
- Cga, Gnrhr (PMID 23220561)

Equol results in increased expression of mRNA:
- Esr1 (PMID 23220561)

Equol results in increased expression of mRNA alternative form:
- Esr1 (PMID 23220561)

Equol results in decreased expression of protein:
- Lhb (PMID 23220561)

Equol results in increased expression of protein:
- Prl (PMID 23220561)
